Ligand: Gö 6976
Type: synthetic organic

Targets:
1. fms related receptor tyrosine kinase 3 [FLT3] (inhibitor, inhibition; pIC50 9.1; human; PMID 24735609)
2. protein kinase C alpha [PRKCA] (inhibitor, inhibition; pIC50 8.6; human; PMID 8486620)
3. protein kinase D1 [PRKD1] (inhibitor, inhibition; pIC50 7.7; human; PMID 8772178)